LMNB2: innate immunity interactions
Curated in InnateDB. Organism: Homo sapiens.

- RNF2 (RING1B) physically associates with LMNB2 (physical association). anti bait coimmunoprecipitation, epithelial cell, prostate gland, PMID 24457600